Maml3: innate immunity interactions
Curated in InnateDB. Organism: Mus musculus.

- Maml3 interacts with Tal1 (physical association; Maml3 dna). chromatin immunoprecipitation assay, hematopoietic progenitor cell, hematopoietic cell line, PMID 19346495